Reaction: pyrrocorphinate (MNXM1101880) + 2 H(+) (MNXM1) = Ni(2+) (MNXM731950) + sirohydrochlorin (MNXM740871)
Mass and charge balanced.
Compounds:
- pyrrocorphinate (MNXM1101880; seedM:cpd24795), C42H36N4NiO16, charge -8, SMILES C[C@@]1(CC(=O)[O-])C2=CC3=C(CC(=O)[O-])C(CCC(=O)[O-])=C4C=C5C(CCC(=O)[O-])=C(CC(=O)[O-])C6=C[C+]7[C@@H](CCC(=O)[O-])[C@](C)(CC(=O)[O-])C8=CC(=[N+]2[Ni-2](N56)(N43)N87)[C@H]1CCC(=O)[O-]
- H(+) (MNXM1; mnx:PROTON), H, charge 1, SMILES [H+]
- Ni(2+) (MNXM731950; chebi:49786), Ni, charge 2, SMILES [Ni+2]
- sirohydrochlorin (MNXM740871; chebi:58351), C42H38N4O16, charge -8, SMILES C[C@@]1(CC(=O)[O-])/C2=C/C3=C(CC(=O)[O-])C(CCC(=O)[O-])=C(/C=C4\N=C(/C=C5\N/C(=C\C(=N2)[C@H]1CCC(=O)[O-])[C@@](C)(CC(=O)[O-])[C@@H]5CCC(=O)[O-])C(CC(=O)[O-])=C4CCC(=O)[O-])N3

The same reaction in each source database:
- KEGG: Sirohydrochlorin + Nickel(2+) <=> Nickel-sirohydrochlorin + 2 H+
- MetaCyc: Ni-sirohydrochlorin + 2 H+ <= sirohydrochlorin + Ni2+
- Rhea: Ni-sirohydrochlorin + 2 H(+) = sirohydrochlorin + Ni(2+)
- ModelSEED: 2 H+ + pyrrocorphinate = Ni2+ + Sirohydrochlorin

Names: Ni-sirohydrochlorin nickel-lyase (sirohydrochlorin-forming); sirohydrochlorin nickelchelatase
EC numbers: 4.99.1.11 (sirohydrochlorin nickelchelatase)
Source identifiers: KEGG R11626, MetaCyc RXN-8059, Rhea 52796, ModelSEED rxn44776
MetaNetX MNXR122121
